EC 3.4.14.10: tripeptidyl-peptidase II (BRENDA) (part 4 of 4)

Variants:
- enzyme from an alternatively spliced cDNA variant contains an additional 39 bp, encoding 13 amino acids in the C-terminal end of the protein forms a larger complex. The C-terminal 13 amino acids are important for aggregation of subunits; Mus musculus [Tomkinson 1997]
- the recombinant human TPP II and murine TPP II display different association/dissociation characteristics when overexpressed in human 293-cells. The human enzyme is mainly in a nonassociated, inactive state, whereas the murine enzyme forms active oligomers. The formation of the active complex is profoundly influenced by a single amino acid difference: Gly252 in mouse and Arg252 in human; Mus musculus, Homo sapiens [Tomkinson 2002]
- D387G (mutant shows an increase in pKa for kcat); Drosophila melanogaster [Eklund 2012b]
- D387G (mutant shows bell-shaped pH-dependence of kcat, possibly due to an impaired protonation of the leaving group); Mus musculus [Eklund 2012b]
- D387G (the pKa values of mutant D387G for kcat (app) increase when Asp-387 is changed to glycine. Mutant shows a bell-shaped pH-dependence of kcat(app), possibly due to an impaired protonation of the leaving group. Mutant shows a decresed kcat for all substrates and a highly decreased kcat/Km compared to wild-type. In contrast to wild-type at higher pH the kcat (app) value decreases); Drosophila melanogaster [Eklund 2012b]
- D44A (catalytic activity of the mutant enzyme is at least one order of magnitude lower than that of the wild-type enzyme); Homo sapiens [Hilbi 2002]
- E305K (the mutant shows extremely low activity); Mus musculus [Lindas 2008]
- E305Q (the mutant shows extremely low activity); Mus musculus [Lindas 2008]
- E331K (the catalytic efficiency is reduced 20000fold for the E331K variant compared to the wild type enzyme); Mus musculus [Lindas 2008]
- E331Q (mutant has a 2-3 orders of magnitude decreased kcat app/KM compared to wild-type, mostly dependent on an increase in KM); Mus musculus [Eklund 2012b]
- E331Q (the catalytic efficiency is reduced 400fold for the E331Q variant compared to the wild type enzyme); Mus musculus [Lindas 2008]
- G375D (less than 0.1% of wild-type activity); Mus musculus [Eklund 2012b]
- G375D (mutant has only 0.1% activity of wild-type at pH 7.5. Mutant shows a marked decrease in pH optimum compared to wild-type); Mus musculus [Eklund 2012b]
- H264A (catalytic activity of the mutant enzyme is at least one order of magnitude lower than that of the wild-type enzyme); Homo sapiens [Hilbi 2002]
- H267A (mutant shows bell-shaped pH-dependence of kcat, possibly due to an impaired protonation of the leaving group); Mus musculus [Eklund 2012b]
- H267A (mutant shows mostly a decresed kcat for all substrates and a highly decreased kcat/Km between 2 to fold orders of magnitude compared to wild-type. kcat shows a higher rise with pH in mutant H267A than in wild-type with substrate Ala-Ala-Phe-4-nitroanilide but at pH more than 7.6 kcat (app) decreases for substrate Ala-Ala-Phe-4-nitroanilide, resulting in a significantly better fit for a bell-shaped curve than for a sigmoidal); Mus musculus [Eklund 2012b]
- N362A (catalytic activity of the mutant enzyme is at least one order of magnitude lower than that of the wild-type enzyme, mutation effects the quarternary structure of the endogenously expressed TPP II, resulting in formation of an active, larger complex of more than 10000 Da); Homo sapiens [Hilbi 2002]
- S449A (inactive mutant enzyme, mutation effects the quarternary structure of the endogenously expressed TPP II, resulting in formation of an active, larger complex of more than 10000 Da); Homo sapiens [Hilbi 2002]

Subunits:
- TPP II is a large homooligomeric complex of about 6 MDa. Spindle formation (at TPP II concentrations above 0.03 mg/ml) by strand paring causes both significant thermodynamic and kinetic stabilization; Drosophila sp. (in: flies) [Seyit 2006]
- compared with other subtilases, TPP II has a 200 amino-acid insertion between the catalytic Asp44 and His264 residues and is active as an oligomeric complex. The insert is important for the formation of the active high-molecular mass complex; Mus musculus, Homo sapiens [Tomkinson 2002]
- conformation of the native complex, transmission electron microscopy, the complex dissociates into MW 270000 dimers upon dialysis against Tris-HCl buffer; Homo sapiens [Harris 1990]
- enzyme N-terminal peptide mapping; Kitasatospora herbaricolor [Ekino 2018]
- enzyme from an alternatively spliced cDNA variant contains an additional 39 bp, encoding 13 amino acids in the C-terminal end of the protein forms a larger complex. The C-terminal 13 amino acids are important for aggregation of subunits; Mus musculus [Tomkinson 1997]
- the 150000 Da subunits of Drosophila TPPII assemble into a giant proteolytic complex of 6 MDa, consisting of two segmented and twisted strands that form a spindle-shaped structure. The building blocks of this complex are apparently dimers, within which the 150-kDa monomers are oriented head to head. Stacking of these dimers leads to the formation of twisted single strands, two of which comprise the fully assembled spindle. This spindle also forms when TPPII is heterologously expressed in Escherichia coli, demonstrating that no scaffolding protein is required for complex formation and length determination; Drosophila sp. (in: flies) [Rockel 2005]
- two TPPII species of 53000 Da and 142000 Da are detected by SDS-PAGE. The subunits assemble into higher order complexes of 5 to 9 MD; Arabidopsis sp. [Book 2005]
- x * 100000-140000, SDS-PAGE of recombinant protein, full-length TPP II and shortened versions thereof; Mus musculus [Eklund 2012b]
- x * 135000, SDS-PAGE under reducing conditions; Homo sapiens [Balöw 1986, Macpherson 1987, Bal๖w 1987]
- x * 138000, the subunits form an active complex with a MW of 1000000 Da, the complex can sponateously dissociate in vitro into dimers which retain 1/10th of the original specific activity. The dissociated enzyme can reassociate at elevated temperatures, provided the protein concentration is sufficiently high. This reassociation is accompanied by a reactivation; Homo sapiens [Tomkinson 2000]
- x * 38000, recombinant enzyme, SDS-PAGE; Kitasatospora herbaricolor [Ekino 2018]
- oligomer (oligomeric assembly of 138000 Da subunits); Mus musculus, Rattus norvegicus [Naujokat 2007]
- oligomer (x * 138000); Homo sapiens [Naujokat 2007, Endert 2008]

Molecular weight:
- amino acid sequence around the active site; Homo sapiens [Tomkinson 1987]
- two TPPII species of 53000 Da and 142000 Da are detected by SDS-PAGE. The subunits assemble into higher order complexes of 5 to 9 MD; Arabidopsis sp. [Book 2005]
- 1000000 Da (value above, PAGE); Homo sapiens [Harris 1990]
- 1000000 Da (value above, gel filtration); Rattus norvegicus, Homo sapiens [Balöw 1983, Wilson 1993]
- 135000 Da (x * 135000, SDS-PAGE under reducing conditions); Homo sapiens [Balöw 1986, Macpherson 1987, Bal๖w 1987]
- 138000 Da (x * 138000); Homo sapiens [Naujokat 2007, Endert 2008]
- 138000 Da (x * 138000, the subunits form an active complex with a MW of 1000000 Da, the complex can sponateously dissociate in vitro into dimers which retain 1/10th of the original specific activity. The dissociated enzyme can reassociate at elevated temperatures, provided the protein concentration is sufficiently high. This reassociation is accompanied by a reactivation); Homo sapiens [Tomkinson 2000]
- 145000 Da (His-tagged TPP II, SDS-PAGE); Mus musculus [Lindas 2008]
- 150000 Da (gel filtration); Drosophila melanogaster [Renn 1998]
- 76000 Da (SDS-PAGE); Porphyromonas gingivalis [Oda 2008]
- 80000 Da (mature enzyme, estimated from amino acid sequence); Porphyromonas gingivalis [Oda 2008]

pH optimum:
- 7; Homo sapiens [Bhutani 2007]
- 7.5; Homo sapiens, Kitasatospora herbaricolor [Tomkinson 2000, Ekino 2018]
- 7.5 (assay at); Drosophila melanogaster, Mus musculus, Homo sapiens [Eklund 2012b]
- 7.5 (hydrolysis of Ala-Ala-Phe 4-methylcoumarin 7-amide); Homo sapiens [Balöw 1986]
- 7.5 (hydrolysis of Arg-Arg-Ala-(phospho)Ser-Val-Ala); Rattus norvegicus, Homo sapiens [Balöw 1983, Balöw 1986]
- 7.5-7.8 (reaction with Ala-Ala-Phe-p-nitroanilide); Drosophila melanogaster [Renn 1998]
- 7.6 (optimal pH, substrate: Ala-Ala-Phe-4-nitroanilide); Drosophila melanogaster [Eklund 2012b]
- 7.8 (assay at); Mus musculus [Grauling-Halama 2009]
- 7.9 (optimal pH, substrate: Ala-Ala-Phe-4-nitroanilide); Mus musculus, Homo sapiens [Eklund 2012b]

pH range:
- isoform TPP II has a bell-shaped pH dependence of kcat app/KM probably due to deprotonation of the N-terminal amino group of the substrate at higher pH; Homo sapiens, Mus musculus, Drosophila melanogaster [Eklund 2012b]
- kcat(app) increases with pH; Drosophila melanogaster, Mus musculus, Homo sapiens [Eklund 2012b]
- 7-8 (optimal pH, substrate: Ala-Ala-Ala-4-nitroanilide); Drosophila melanogaster, Mus musculus, Homo sapiens [Eklund 2012b]

Temperature optimum:
- 37 °C (assay at); Mus musculus, Drosophila melanogaster, Homo sapiens [Grauling-Halama 2009, Eklund 2012b]
- 45 °C; Kitasatospora herbaricolor [Ekino 2018]

pH stability:
- 7-9 (purified recombinant enzyme, 4°C, 24 h, stable); Kitasatospora herbaricolor [Ekino 2018]

Thermal stability:
- 37 °C (purified recombinant enzyme, 60 min, stable); Kitasatospora herbaricolor [Ekino 2018]

Stability:
- dialysis against 2 mM Tris-HCl dissociation buffer, 0.5 mM 2-mercaptoethanol, 3% w/v glycerol, pH 8, gradually decreases activity, 30% glycerol stabilizes; Homo sapiens [Macpherson 1987]
- dithiothreitol and glycerol stabilize; Rattus norvegicus [Balöw 1983]
- purified enzyme undergos a spontaneous dissociation upon storage, the dissociated enzyme has a specific activity which is 1/10th of that of the normal high MW complex; Homo sapiens [Tomkinson 2000]
- spindle formation (at TPP II concentrations above 0.03 mg/ml) by strand paring causes both significant thermodynamic and kinetic stabilization; Drosophila sp. (in: flies) [Seyit 2006]

Storage:
- -70°C, 90-95 loss of activity after storage of more than 3 years; Homo sapiens [Tomkinson 1987]
- -70°C, frozen in liquid nitrogen, stable; Homo sapiens, Rattus norvegicus [Balöw 1986]
- -70°C, in microsomal extract, 3 months; Rattus norvegicus [Balöw 1983]
- -70°C, stable for 4 years; Homo sapiens [Tomkinson 2000]
- 4°C, in microsomal extract, at least 3 days, less stable in phosphate buffer diluted extracts; Rattus norvegicus [Balöw 1983]

Crystal structure:
- cryoelectron microscopy and single-particle analysis show that the complex is built from two strands forming a quasihelical structure harboring a complex system of inner cavities. The dimensions of the TPP2 spindle are 55 x 28 nm and the strands are built of nine stacked dimers. The interior of each strand is permeated by a cavity system that features a suite of chambers at each dimer-dimer interface; Homo sapiens [Schoenegge 2012]

Cloning:
- an 8 kb NcoI fragment covering the 5'-flanking region of the TPP2 gene, including the initiation codon, is cloned into a luciferase-containing reporter vector. HEK-293 cells and NIH3T3 cells are transiently transfected with the construct. Through sequential deletions and analysis of short PCR-fragments, the promoter can be localized to a 215 bp fragment upstream of the initiation codon; Homo sapiens [Lindas 2005]
- expressed in Escherichia coli; Drosophila melanogaster, Mus musculus, Homo sapiens [Eklund 2012b]
- expressed in Escherichia coli JM109(pTD-lac-NdeI-PTPA-L2R1) cells; Porphyromonas gingivalis [Oda 2008]
- expressed in Pichia pastoris; Mus musculus [Lindas 2008]
- expression in Escherichia coli; Drosophila sp. (in: flies), Drosophila melanogaster [Seyit 2006, Eklund 2012b]
- expression of murine TPP2 gene optimized for high-level expression in Escherichia coli; Mus musculus [Eklund 2012b]
- gene tpp, DNA and amino acid sequence determination and analysis, recombinant expression of extracellular enzyme in Escherichia coli strains JM109 and XL-1 Blue; Kitasatospora herbaricolor [Ekino 2018]
- normal and alternatively spliced cDNA variant which contains an additional 39 bp, encoding 13 amino acids in the C-terminal end of the protein, expression in human kidney 293 cells; Mus musculus [Tomkinson 1997]
- overexpression in 293-cells, enzyme forms active oligomers; Mus musculus [Tomkinson 2002]
- overexpression in 293-cells, enzyme i mainly in a nonassociated, inactive state; Homo sapiens [Tomkinson 2002]

Purification:
- DEAE column chromatography and Resource RPC hydrophobic column chromatography; Homo sapiens [Bhutani 2007]
- DEAE Sephacel column chromatography and hydroxyapatite column chromatography; Porphyromonas gingivalis [Oda 2008]
- Ni Sepharose 6 column chromatography; Mus musculus [Lindas 2008]
- partial; Rattus norvegicus [Balöw 1983]
- recombinant enzyme from Escherichia coli 790fold by ammonium sulfate fractionation, anion exchange chromatography, ultrafiltration, and gel filtration; Kitasatospora herbaricolor [Ekino 2018]
- recombinant protein with His-tag; Homo sapiens [Schoenegge 2012]
- using polyethyleneimine precipitation, (NH4)2SO4 precipitation, dialysis, anion-exchange chromatography, hydrophobic interaction chromatography; Drosophila melanogaster, Mus musculus, Homo sapiens [Eklund 2012b]

Application:
- medicine (TPP2 mRNA and protein are significantly up-regulated in oral squamous cell carcinoma-derived cells compared with human normal oral keratinocytes. Suppression of TPP2 expression with shRNA significantly inhibit cellular proliferation compared with the control cells. In addition, appropriate localization of cellular proliferation and spindle assembly checkpoint molecules MAD2 and upregulation of CCNB1 are observed in TPP2 knockdown oral squamous cell carcinoma cells. TPP2 expression in primary oral squamous cell carcinomas is significantly greater than that in the normal oral counterparts, and the TPP2-positive cases are significantly correlated with tumor size); Homo sapiens [Usukura 2013]
- medicine (TPPIIcan be targeted for inhibition of tumor therapy resistance); Homo sapiens [Hong 2007]
- medicine (isoform TPPII can regulate sperm maturation by modulating intracellular Ca2+ stores via the type 3 ryanodine receptor. Tripeptidyl peptidase II antagonists strongly activate the cAMP/PKA signaling pathway that drives sperm capacitation-associated protein tyrosine phosphorylation. In the absence of Ca2+, TPPII antagonists elevate the intracellular Ca2+ levels in sperm, resulting in a marked improvement in sperm movement, capacitation, acrosome reaction, and the in vitro fertilizing ability. This antagonist-induced release of intracellular Ca2+ can be blocked by the inhibitors of ryanodine receptors which are the main intracellular Ca2+ channels responsible for releasing stored Ca2+); Mus musculus [Zhou 2013]

Names used:
- dTPP II; Drosophila melanogaster [Eklund 2012b]
- hTPP II; Homo sapiens [Eklund 2012b]
- mTPP II; Mus musculus [Eklund 2012b]
- PTP-A; Porphyromonas gingivalis [Oda 2008]
- TPII; Homo sapiens [Levengood 2008, Bhutani 2007, Endert 2008]
- TPP; Kitasatospora herbaricolor [Ekino 2018]
- TPP II; Drosophila sp. (in: flies), Mus musculus, Homo sapiens, Rattus norvegicus [Seyit 2006, Naujokat 2007, Lindas 2007, Lindas 2008, Firat 2009, Tye 2009, Schnurr 2009, Usukura 2013, Zhou 2013]
- TPP-2; Homo sapiens [Preuss 2007]
- TPP-II; Homo sapiens [Lindas 2007]
- TPP2; Homo sapiens [Schoenegge 2012, Wiemhoefer 2015]
- TPPII; Arabidopsis sp., Drosophila sp. (in: flies), Homo sapiens, Mus musculus [Book 2005, Rockel 2005, Hong 2007, Basler 2007, Marcilla 2008, Guil 2006, Huai 2008, Anton 2008, Tsurumi 2009, Grauling-Halama 2009]
- tripeptidyl aminopeptidase; Porphyromonas gingivalis [Oda 2008]
- tripeptidyl aminopeptidase I; Mus musculus [Zhou 2013]
- tripeptidyl aminopeptidase I I; Homo sapiens [Usukura 2013]
- tripeptidyl aminopeptidase II; Drosophila melanogaster, Mus musculus, Homo sapiens [Eklund 2012b]
- tripeptidyl peptidase; Homo sapiens, Kitasatospora herbaricolor [Bhutani 2007, Ekino 2018]
- tripeptidyl peptidase II; Homo sapiens, Mus musculus [Levengood 2008, Hong 2007, Basler 2007, Endert 2008, Marcilla 2008, Huai 2008, Anton 2008, Firat 2009, Tye 2009, Schnurr 2009, Schoenegge 2012]
- tripeptidyl-peptidase-II; Homo sapiens [Preuss 2007]
- tripeptidylpeptidase II; Mus musculus, Homo sapiens, Rattus norvegicus [Naujokat 2007]
- TY-21 TPP; Kitasatospora herbaricolor [Ekino 2018]

References:
[Balöw 1983] Balöw, R.M.; Ragnarsson, U.; Zetterquist, Ö. Tripeptidyl aminopeptidase in the extralysosomal fraction of rat liver (1983), J. Biol. Chem., 258, 11622-11628.
[Tomkinson 1987] Tomkinson, B.; Wernstedt, C.; Hellman, U.; Zetterquist, Ö. Active site of tripeptidyl peptidase II from human erythrocytes is of the subtilisin type (1987), Proc. Natl. Acad. Sci. USA, 84, 7508-7512.
[Balöw 1986] Balöw, R.M.; Tomkinson, B.; Ragnarsson, U.; Zetterquist, Ö. Purification, substrate specificity, and classification of tripeptidyl peptidase II (1986), J. Biol. Chem., 261, 2409-2417.
[Macpherson 1987] Macpherson, E.; Tomkinson, B.; Balöw, R.M.; Häglund, S.; Zetterquist, Ö. Supramolecular structure of tripeptidyl peptidase II from human erythrocytes as studied by electron microscopy, and its correlation to enzyme activity (1987), Biochem. J., 248, 259-263.
[Bal๖w 1987] Bal๖w, R.M.; Eriksson, I. Tripeptidyl peptidase II in haemolysates and liver homogenates of various species (1987), Biochem. J., 241, 75-80.
[Wilson 1993] Wilson, C.; Gibosn, A.M.; McDermott, J.R. Purification and characterization of tripeptidylpeptidase-II from post-mortem human brain (1993), Neurochem. Res., 18, 743-749.
[Harris 1990] Harris, J.; Tomkinson, B. Electron microscopical and biochemical studies on the oligomeric states of human erythrocyte tripeptidyl peptidase-II (1990), Micron Microsc. Acta, 21, 77-89.
[Tomkinson 2000] Tomkinson, B. Association and dissociation of the tripeptidyl-peptidase II complex as a way of regulating the enzyme activity (2000), Arch. Biochem. Biophys., 376, 275-280.
[Tomkinson 2002] Tomkinson, B.; Ni Laoi, B.; Wellington, K. The insert within the catalytic domain of tripeptidyl-peptidase II is important for the formation of the active complex (2002), Eur. J. Biochem., 269, 1438-1443.
[Tomkinson 1997] Tomkinson, B.; Hansen, M.; Cheung, W.F. Structure-function studies of recombinant murine tripeptidyl-peptidase II: the extra domain which is subject to alternative splicing is involved in complex formation (1997), FEBS Lett., 405, 277-280.
[Renn 1998] Renn, S.C.; Tomkinson, B.; Taghert, P.H. Characterization and cloning of tripeptidyl peptidase II from the fruit fly, Drosophila melanogaster (1998), J. Biol. Chem., 273, 19173-19182.
[Hilbi 2002] Hilbi, H.; Jozsa, E.; Tomkinson, B. Identification of the catalytic triad in tripeptidyl-peptidase II through site-directed mutagenesis (2002), Biochim. Biophys. Acta, 1601, 149-154.
[Lindas 2005] Lindas, A.C.; Tomkinson, B. Identification and characterization of the promoter for the gene encoding human tripeptidyl-peptidase II (2005), Gene, 345, 249-257.
[Seyit 2006] Seyit, G.; Rockel, B.; Baumeister, W.; Peters, J. Size matters: the spindle form of the 6 MDA tripeptidylpeptidase II from drosophila melanogaster stabilizes the activated state (2006), J. Biol. Chem., 281, 25723-25733.
[Book 2005] Book, A.J.; Yang, P.; Scalf, M.; Smith, L.M.; Vierstra, R.D. Tripeptidyl peptidase II. An oligomeric protease complex from Arabidopsis (2005), Plant Physiol., 138, 1046-1057.
[Rockel 2005] Rockel, B.; Peters, J.; Mueller, S.A.; Seyit, G.; Ringler, P.; Hegerl, R.; Glaeser, R.M.; Baumeister, W. Molecular architecture and assembly mechanism of Drosophila tripeptidyl peptidase II (2005), Proc. Natl. Acad. Sci. USA, 102, 10135-10140.
[Naujokat 2007] Naujokat, C.; Fuchs, D.; Berges, C. Adaptive modification and flexibility of the proteasome system in response to proteasome inhibition (2007), Biochim. Biophys. Acta, 1773, 1389-1397.
[Levengood 2008] Levengood, M.R.; van der Donk, W.A. Use of lantibiotic synthetases for the preparation of bioactive constrained peptides (2008), Bioorg. Med. Chem. Lett., 18, 3025-3028.
[Hong 2007] Hong, X.; Lei, L.; Kuenert, B.; Naredla, R.; Applequist, S.E.; Grandien, A.; Glas, R. Tripeptidyl-peptidase II controls DNA damage responses and in vivo gamma-irradiation resistance of tumors (2007), Cancer Res., 67, 7165-7174.
[Bhutani 2007] Bhutani, N.; Venkatraman, P.; Goldberg, A.L. Puromycin-sensitive aminopeptidase is the major peptidase responsible for digesting polyglutamine sequences released by proteasomes during protein degradation (2007), EMBO J., 26, 1385-1396.
[Basler 2007] Basler, M.; Groettrup, M. No essential role for tripeptidyl peptidase II for the processing of LCMV-derived T cell epitopes (2007), Eur. J. Immunol., 37, 896-904.
[Endert 2008] Endert, P. Role of tripeptidyl peptidase II in MHC class I antigen processing - the end of controversies? (2008), Eur. J. Immunol., 38, 609-613.
[Marcilla 2008] Marcilla, M.; Villasevil, E.M.; de Castro, J.A. Tripeptidyl peptidase II is dispensable for the generation of both proteasome-dependent and proteasome-independent ligands of HLA-B27 and other class I molecules (2008), Eur. J. Immunol., 38, 631-639.
[Lindas 2007] Lindas, A.C.; Tomkinson, B. Characterization of the promoter of the gene encoding human tripeptidyl-peptidase II and identification of upstream silencer elements (2007), Gene, 393, 62-69.
[Preuss 2007] Preuss, K.D.; Held, G.; Kubuschok, B.; Hung, C.Z.; Malatsidze, N.; Wagner, M.; Pfreundschuh, M. Identification of antigenic targets of paraproteins by expression cloning does not support a causal role of chronic antigenic stimulation in the pathogenesis of multiple myeloma and MGUS (2007), Int. J. Cancer, 121, 459-461.
[Guil 2006] Guil, S.; Rodriguez-Castro, M.; Aguilar, F.; Villasevil, E.M.; Anton, L.C.; Del Val, M. Need for tripeptidyl-peptidase II in major histocompatibility complex class I viral antigen processing when proteasomes are detrimental (2006), J. Biol. Chem., 281, 39925-39934.
[Huai 2008] Huai, J.; Firat, E.; Nil, A.; Million, D.; Gaedicke, S.; Kanzler, B.; Freudenberg, M.; van Endert, P.; Kohler, G.; Pahl, H.L.; Aichele, P.; Eichmann, K.; Niedermann, G. Activation of cellular death programs associated with immunosenescence-like phenotype in TPPII knockout mice (2008), Proc. Natl. Acad. Sci. USA, 105, 5177-5182.
[Anton 2008] Anton, L.C.; Villasevil, E.M. Is there an alternative to the proteasome in cytosolic protein degradation? (2008), Biochem. Soc. Trans., 36, 839-842.
[Lindas 2008] Lindas, A.C.; Eriksson, S.; Jozsa, E.; Tomkinson, B. Investigation of a role for Glu-331 and Glu-305 in substrate binding of tripeptidyl-peptidase II (2008), Biochim. Biophys. Acta, 1784, 1899-1907.
[Firat 2009] Firat, E.; Tsurumi, C.; Gaedicke, S.; Huai, J.; Niedermann, G. Tripeptidyl peptidase II plays a role in the radiation response of selected primary cell types but not based on nuclear translocation and p53 Sstabilization (2009), Cancer Res., 69, 3325-3331.
[Tye 2009] Tye, C.E.; Lorenz, R.L.; Bartlett, J.D. Lysosomal protease expression in mature enamel (2009), Cells Tissues Organs, 189, 111-114.
[Schnurr 2009] Schnurr, M.; Orban, M.; Robson, N.C.; Shin, A.; Braley, H.; Airey, D.; Cebon, J.; Maraskovsky, E.; Endres, S. ISCOMATRIX adjuvant induces efficient cross-presentation of tumor antigen by dendritic cells via rapid cytosolic antigen delivery and processing via tripeptidyl peptidase II (2009), J. Immunol., 182, 1253-1259.
[Oda 2008] Oda, H.; Saiki, K.; Tonosaki, M.; Yajima, A.; Konishi, K. Participation of the secreted dipeptidyl and tripeptidyl aminopeptidases in asaccharolytic growth of Porphyromonas gingivalis (2008), J. Periodont. Res., 44, 362-267.
[Tsurumi 2009] Tsurumi, C.; Firat, E.; Gaedicke, S.; Huai, J.; Mandal, P.K.; Niedermann, G. Viability and DNA damage responses of TPPII-deficient Myc- and Ras-transformed fibroblasts (2009), Biochem. Biophys. Res. Commun., 386, 563-568.
[Grauling-Halama 2009] Grauling-Halama, S.; Bahr, U.; Schenk, S.; Geginat, G. Role of tripeptidyl peptidase II in the processing of Listeria monocytogenes-derived MHC class I-presented antigenic peptides (2009), Microbes Infect., 11, 795-802.
[Eklund 2012b] Eklund, S.; Lindas, A.C.; Hamnevik, E.; Widersten, M.; Tomkinson, B. Exploring the active site of tripeptidyl-peptidase II through studies of pH dependence of reaction kinetics (2012), Biochim. Biophys. Acta, 1824, 561-570.
[Usukura 2013] Usukura, K.; Kasamatsu, A.; Okamoto, A.; Kouzu, Y.; Higo, M.; Koike, H.; Sakamoto, Y.; Ogawara, K.; Shiiba, M.; Tanzawa, H.; Uzawa, K. Tripeptidyl peptidase II in human oral squamous cell carcinoma (2013), J. Cancer Res. Clin. Oncol., 139, 123-130.
[Zhou 2013] Zhou, Y.; Ru, Y.; Wang, C.; Wang, S.; Zhou, Z.; Zhang, Y. Tripeptidyl peptidase II regulates sperm function by modulating intracellular Ca(2+) stores via the ryanodine receptor (2013), PLoS ONE, 8, e66634.
[Schoenegge 2012] Schoenegge, A.M.; Villa, E.; Foerster, F.; Hegerl, R.; Peters, J.; Baumeister, W.; Rockel, B. The structure of human tripeptidyl peptidase II as determined by a hybrid approach (2012), Structure, 20, 593-603.
[Ekino 2018] Ekino, K.; Yonei, S.; Oyama, H.; Oka, T.; Nomura, Y.; Shin, T. Cloning, purification, and characterization of tripeptidyl peptidase from Streptomyces herbaricolor TY-21 (2018), Appl. Biochem. Biotechnol., 184, 239-252 .
[Wiemhoefer 2015] Wiemhoefer, A.; Stargardt, A.; van der Linden, W.A.; Renner, M.C.; van Kesteren, R.E.; Stap, J.; Raspe, M.A.; Tomkinson, B.; Kessels, H.W.; Ovaa, H.; Overkleeft, H.S.; Florea, B.; Reits, E.A. Tripeptidyl peptidase II mediates levels of nuclear phosphorylated ERK1 and ERK2 (2015), Mol. Cell. Proteomics, 14, 2177-2193 .